# G protein complex (Gnb1, Gng2, Kalrn)
Organism: Rattus norvegicus
Source: CORUM 5.0

Subunits:
Gnb1
Gng2
Kalrn